Curated chemical-gene interactions, Comparative Toxicogenomics Database
Organism: Homo sapiens

The compound results in decreased expression of protein:
- CFL1, EIF5A, LGALS16, PCNA, PRDX1 (PMID 18232056)
- FPR2, VIM (PMID 16516855)
- CXCR4 (PMID 17415525)

The compound results in increased expression of protein:
- ENO1, GAPDH, GSTP1 (PMID 18232056)
- GFAP (PMID 16516855)

The compound results in decreased expression of:
- FPR1 (PMID 17459229)

The compound results in increased expression of mRNA:
- GFAP (PMID 18232056)

Interactions in context:
- the compound inhibits the reaction [CXCL12 protein results in increased expression of CXCL8 mRNA] (PMID 17415525)
- the compound inhibits the reaction [CXCL12 protein results in increased expression of VEGFA mRNA] (PMID 17415525)
- the compound inhibits the reaction [CXCR4 protein results in increased expression of CXCL8 protein] (PMID 17415525)
- the compound inhibits the reaction [N-Formylmethionine Leucyl-Phenylalanine results in increased expression of CXCL8 mRNA] (PMID 17459229)
- the compound inhibits the reaction [N-Formylmethionine Leucyl-Phenylalanine results in increased secretion of CXCL8 protein] (PMID 17459229)
- the compound inhibits the reaction [CXCR4 protein results in increased expression of VEGFA protein] (PMID 17415525)
- the compound inhibits the reaction [EGF protein results in increased phosphorylation of EGFR protein] (PMID 17377739)
- the compound inhibits the reaction [N-Formylmethionine Leucyl-Phenylalanine results in increased phosphorylation of and results in increased activity of MAPK1 protein] (PMID 17377739)
- the compound inhibits the reaction [N-Formylmethionine Leucyl-Phenylalanine results in increased phosphorylation of and results in increased activity of MAPK3 protein] (PMID 17377739)
- the compound inhibits the reaction [N-Formylmethionine Leucyl-Phenylalanine results in increased phosphorylation of and results in increased activity of MAPK8 protein] (PMID 17377739)
- the compound inhibits the reaction [N-Formylmethionine Leucyl-Phenylalanine results in increased expression of VEGFA mRNA] (PMID 17377739, 17459229)
- the compound inhibits the reaction [N-Formylmethionine Leucyl-Phenylalanine results in increased secretion of VEGFA protein] (PMID 17459229)

Effects on cell and tissue processes:
- the compound results in increased cell differentiation, in Neuroglia, Cell Line, Tumor (PMID 16516855)
- the compound results in decreased cell population proliferation, in Neuroglia, Cell Line, Tumor (PMID 17459229)

Compound: nordy (MeSH C510003)
